Organism: Comamonadaceae
Source: RegPrecise 3
Regulator type: Transcription factor
Genomes: Polaromonas naphthalenivorans CJ2 (6 genes); Methylibium petroleiphilum PM1 (5 genes); Variovorax paradoxus S110 (7 genes)
Most common sites: GTTGATCG-(5)-ATTGATCG, CTTGATTG-(5)-CTTGATTG, ATTGCATG-(5)-ATTGCATT, GTTTATCG-(5)-ATTGATTG, ATTGATTG-(3)-CTTGATTG, CTTGATCG-(3)-ATTGATCG

Regulated gene orthologs, most conserved first:
- PF02635 (probable GTP cyclohydrolase II/ATPase/Sulphur relay, DsrE/F-like protein): 3 of 3 genomes (Pnap_2105, Mpe_A3479, Vapar_0562)
- COG388 (Nitrilase/cyanide hydratase and apolipoprotein N-acyltransferase (EC 3.5.5.7)): 3 of 3 genomes (Pnap_2104, Mpe_A3478, Vapar_0561)
- COG2516 (Biotin synthase-related radical SAM domain protein): 3 of 3 genomes (Pnap_2103, Mpe_A3477, Vapar_0560)
- COG3153 (GCN5-related N-acetyltransferase): 3 of 3 genomes (Pnap_2102, Mpe_A3476, Vapar_0559)
- COG2144 (AIR synthase related protein/Selenophosphate synthetase-related): 3 of 3 genomes (Pnap_2101, Mpe_A3475, Vapar_0558)
- COG438 (RfaG) (Glycosyltransferase): 1 of 3 genomes (Pnap_2100)
- COG2072 (TrkA) (FAD dependent oxidoreductase): 1 of 3 genomes (Vapar_0556)

Regulog: YrdX - Comamonadaceae
Regulator family: GntR/MocR
